ethanol degradation IV (MetaCyc pathway; reactions matched in BKMS-react)

- catalase (EC 1.11.1.6) [Homo sapiens CAT; Mus musculus Cat; Saccharomyces cerevisiae S288C CTA1, CTT1; Escherichia coli K-12 katE; Arabidopsis thaliana CAT1, CAT2, CAT3; Bacillus subtilis subsp. subtilis str. 168 katA, katE, katX, ydbD]: ethanol + hydrogen peroxide = H2O + acetaldehyde
   note: natural substrates
   ids: MetaCyc RXN66-1
- xanthine dehydrogenase (EC 1.17.1.4) [Homo sapiens XDH; Mus musculus Xdh; Escherichia coli K-12 xdhA, xdhB; Arabidopsis thaliana XDH1, XDH2; Bacillus subtilis subsp. subtilis str. 168 pucA, pucC, pucD, pucE]; acetaldehyde dehydrogenase (acetylating) (EC 1.2.1.10) [Escherichia coli K-12 mhpF, adhE, eutE]; malonate-semialdehyde dehydrogenase (acetylating) (EC 1.2.1.18); aminobutyraldehyde dehydrogenase (EC 1.2.1.19) [Homo sapiens ALDH1A1, ALDH9A1, ALDH2; Mus musculus Aldh1a1, Aldh9a1, Aldh2; Escherichia coli K-12 patD, puuC; Arabidopsis thaliana ALDH10A8, ALDH10A9]; glycolaldehyde dehydrogenase (EC 1.2.1.21) [Escherichia coli K-12 aldA]; lactaldehyde dehydrogenase (EC 1.2.1.22) [Escherichia coli K-12 aldA]; succinate-semialdehyde dehydrogenase (NAD+) (EC 1.2.1.24) [Homo sapiens ALDH2, ALDH5A1; Mus musculus Aldh2, Aldh5a1; Escherichia coli K-12 puuC; Arabidopsis thaliana ALDH5F1]; 2,5-dioxovalerate dehydrogenase (EC 1.2.1.26) [Bacillus subtilis subsp. subtilis str. 168 gucD]; benzaldehyde dehydrogenase (NAD+) (EC 1.2.1.28) [Homo sapiens ALDH1A1, ALDH1B1, ALDH3A1, ALDH3B1; Mus musculus Aldh1a1, Aldh1b1, Aldh3a1, Aldh3b1; Bacillus subtilis subsp. subtilis str. 168 yfmT]; aldehyde dehydrogenase (NAD+) (EC 1.2.1.3) [Homo sapiens ALDH1A1, ALDH1B1, ALDH3A2, ALDH3B2, ALDH7A1, ALDH9A1, ALDH2; Mus musculus Aldh1a1, Aldh1a7, Aldh1b1, Aldh3a2, Aldh3b2, Aldh3b3, Aldh7a1, Aldh9a1, Aldh2; Saccharomyces cerevisiae S288C ALD2, ALD3, HFD1; Arabidopsis thaliana ALDH22A1, ALDH2B4, ALDH2B7, ALDH2C4, ALDH3F1, ALDH3H1, ALDH3I1, ALDH7B4; Bacillus subtilis subsp. subtilis str. 168 ywdH, aldX, dhaS, aldY]; L-aminoadipate-semialdehyde dehydrogenase (EC 1.2.1.31) [Homo sapiens ALDH7A1; Mus musculus Aldh7a1; Saccharomyces cerevisiae S288C LYS2]; aminomuconate-semialdehyde dehydrogenase (EC 1.2.1.32) [Homo sapiens ALDH8A1; Mus musculus Aldh8a1]; retinal dehydrogenase (EC 1.2.1.36) [Homo sapiens ALDH1A1, ALDH1A2, ALDH1A3, ALDH1B1, ALDH2; Mus musculus Aldh1a1, Aldh1a2, Aldh1a3, Aldh1b1, Aldh2]; phenylacetaldehyde dehydrogenase (EC 1.2.1.39) [Escherichia coli K-12 feaB]; aldehyde dehydrogenase (NADP+) (EC 1.2.1.4) [Saccharomyces cerevisiae S288C ALD5, ALD6; Escherichia coli K-12 aldB]; glutamate-5-semialdehyde dehydrogenase (EC 1.2.1.41) [Homo sapiens ALDH18A1; Mus musculus Aldh18a1; Saccharomyces cerevisiae S288C PRO2; Escherichia coli K-12 proA; Arabidopsis thaliana P5CSA, P5CSB; Bacillus subtilis subsp. subtilis str. 168 proA]; formaldehyde dehydrogenase (EC 1.2.1.46) [Homo sapiens ALDH9A1, ALDH2; Mus musculus Aldh9a1, Aldh2; Bacillus subtilis subsp. subtilis str. 168 yycR]; 4-trimethylammoniobutyraldehyde dehydrogenase (EC 1.2.1.47) [Homo sapiens ALDH9A1; Mus musculus Aldh9a1; Arabidopsis thaliana ALDH10A8, ALDH10A9]; long-chain-aldehyde dehydrogenase (EC 1.2.1.48) [Homo sapiens ALDH3B1, ALDH3B2; Mus musculus Aldh3b1, Aldh3b2]; aldehyde dehydrogenase [NAD(P)+] (EC 1.2.1.5) [Homo sapiens ALDH3A1, ALDH3B1; Mus musculus Aldh3a1, Aldh3b1; Saccharomyces cerevisiae S288C ALD4]; salicylaldehyde dehydrogenase (EC 1.2.1.65); fluoroacetaldehyde dehydrogenase (EC 1.2.1.69); betaine-aldehyde dehydrogenase (EC 1.2.1.8) [Homo sapiens ALDH7A1; Mus musculus Aldh7a1; Escherichia coli K-12 betA, betB; Arabidopsis thaliana ALDH10A8, ALDH10A9; Bacillus subtilis subsp. subtilis str. 168 gbsA]; 2-hydroxymuconate-6-semialdehyde dehydrogenase (EC 1.2.1.85); L-glutamate gamma-semialdehyde dehydrogenase (EC 1.2.1.88) [Homo sapiens ALDH4A1; Mus musculus Aldh4a1; Saccharomyces cerevisiae S288C PUT2; Escherichia coli K-12 putA; Arabidopsis thaliana ALDH12A1; Bacillus subtilis subsp. subtilis str. 168 putC, rocA]; 4-(gamma-glutamylamino)butanal dehydrogenase (EC 1.2.1.99) [Escherichia coli K-12 puuC]; aldehyde ferredoxin oxidoreductase (EC 1.2.7.5): acetaldehyde + NAD+ + H2O = acetate + NADH + H+
   note: NADP+ (ec 1.2.1.5, see R00711); natural substrates
   ids: KEGG R00710; MetaCyc RXN66-3; SABIO-RK 544; BRENDA BS189125
- acetate-CoA ligase (EC 6.2.1.1) [Homo sapiens ACSS1, ACSS2, ACSS3, DIP2A; Mus musculus Acss1, Acss2, Acss3, Dip2a; Saccharomyces cerevisiae S288C ACS1, ACS2; Escherichia coli K-12 acs; Arabidopsis thaliana ACS, AAE7; Bacillus subtilis subsp. subtilis str. 168 acsA]; propionate-CoA ligase (EC 6.2.1.17) [Homo sapiens ACSS1, ACSS2, ACSM3, ACSS3; Mus musculus Acss1, Acss2, Acsm3, Acss3; Escherichia coli K-12 prpE]; 3-hydroxypropionyl-CoA synthase (EC 6.2.1.36): ATP + acetate + CoA = AMP + diphosphate + acetyl-CoA
   note: two-step reaction (see R00316+R00236); natural substrates
   ids: KEGG R00235; MetaCyc ACETATE--COA-LIGASE-RXN; SABIO-RK 179; BRENDA BR60
Gene names in square brackets are Swiss-Prot proteins with that EC number.